MNXR205692: reaction in the MetaNetX namespace

Reaction: Protein-L-Arginine + H2O = Protein L-Citrulline + NH4(+)
Not balanced or not checked.
Compounds:
- Protein-L-Arginine (MNXM1563713; vmhM:M00197), C7H13N5O2*2, charge 0, SMILES [*]NC(=O)[C@H](CCCN/C(N)=N/[H])NC([*])=O
- H2O (WATER; mnx:WATER), H2O, charge 0, SMILES [H]O[H]
- Protein L-Citrulline (MNXM1581414; vmhM:M00199), C6H13N3O3, charge 0, SMILES [H]/N=C(/O)NCCC[C@H](N)C(=O)O
- NH4(+) (MNXM729302; chebi:28938), H4N, charge 1, SMILES [H][N+]([H])([H])[H]

The same reaction in each source database:
- VMH HMR_7622: Water + h + Protein-L-Arginine => Ammonium + Protein L-Citrulline
